One subsystem of OptFlux repository model iCM925, a genome-scale metabolic model of an organism that the file does not name: 12 reactions and 16 genes.

1. D Fructose 1 phosphate D glyceraldehyde 3 phosphate lyase, EC 4.1.2.13
   f1p <-> dhap + glyald  (cytoplasm)
   Genes: Cbei_3039 or Cbei_4551 or Cbei_1903

2. L-fuculose 1-phosphate aldolase, EC 4.1.2.17
   fc1p <-> dhap + lald-L  (cytoplasm)
   Genes: Cbei_3277

3. Rhamnulose-1-phosphate aldolase, EC 4.1.2.19
   rml1p <-> dhap + lald-L  (cytoplasm)
   Genes: Cbei_0454

4. L-fucose isomerase, EC 5.3.1.3
   fuc-L <-> fcl-L  (cytoplasm)
   Genes: Cbei_2389 or Cbei_4681

5. L-fuculokinase, EC 2.7.1.51
   atp + fcl-L -> adp + fc1p + h  (cytoplasm)
   Genes: Cbei_2384

6. Fructose-1-phosphate kinase, EC 2.7.1.56
   atp + f1p -> adp + fdp + h  (cytoplasm)
   Genes: Cbei_1843

7. Mannitol-1-phosphate 5-dehydrogenase, EC 1.1.1.17
   mnl1p + nad <-> f6p + h + nadh  (cytoplasm)
   Genes: Cbei_0245 or Cbei_0531

8. Sorbitol-6-phosphate dehydrogenase, EC 1.1.1.140
   nad + sbt6p <-> f6p + h + nadh  (cytoplasm)
   Genes: Cbei_0340

9. L-rhamnose isomerase, EC 5.3.1.14
   rmn <-> rml  (cytoplasm)
   Genes: Cbei_0446

10. Rhamnulokinase, EC 2.7.1.5
   atp + rml -> adp + h + rml1p  (cytoplasm)
   Genes: Cbei_0445

11. D sorbitol dehydrogenase  D fructose producing, EC 1.1.1.14, 1.1.1.15
   nad + sbt-D -> fru + h + nadh  (cytoplasm)
   Genes: Cbei_0223

12. Xylose isomerase, EC 5.3.1.5
   glc-D <-> fru  (cytoplasm)
   Genes: Cbei_2383

Subsystem: Fructose and mannose metabolism